Spermine metabolism: steps and enzymes across species

Class: Amine and polyamine metabolism. Curated in 3 organisms.

Members:
- Peroxisomal N(1)-acetyl-spermine/spermidine oxidase (EC 1.5.3.13), 3 proteins: N(1)-acetylspermine + O2 + H2O = 3-acetamidopropanal + spermidine + H2O2; N(1)-acetylspermidine + O2 + H2O = 3-acetamidopropanal + putrescine + H2O2; N(1),N(12)-diacetylspermine + O2 + H2O = 3-acetamidopropanal + N(1)-acetylspermidine + H2O2
